Pathway figure: BTK, the new kid on the (oncology) block?
Paper: BTK, the new kid on the (oncology) block?. Emanuela Grassilli, et al. Front Oncol. 2022;12:944538. PMC9386470, F1
Automatic matches of the figure's words to Homo sapiens gene names (unchecked): BCR, LYN, SYK, CD19, CAT, BTK, MYD88, BCL10, MYC
Automatic matches of the figure's words to Mus musculus gene names (unchecked): Bcr, Lyn, Syk, Cd19, Cat, Btk, Myd88, ras, Bcl10, Myc

Caption: Signaling pathways involving BTK in B cells. BTK is activated downstream of different receptors (BCR, CD19, BAFFR, TLRs, chemokine receptors), being pivotal for relaying activation, proliferation, differentiation, survival, migration and adhesion signals. Different adaptors and kinases convey on BTK activation depending on the stimulated receptor. PI3K-generated PIP3 binding to the N-terminal PH domain allows membrane recruitment and phosphorylation-mediated activation. BTK-mediated phosphorylation activates PLCγ2 leading to IP3 and DAG generation which ultimately trigger NFAT-dependent transcription and RAS-MAPK and NF-kB pathway activation, respectively. In addition, BTK can activate directly the AKT-mTOR pathway.
